Proposed signaling pathway
A proapoptotic signaling pathway involving RasGRP, Erk, and Bim in B cells. Stacey L. Stang, et al. Exp Hematol. ;37(1):122-134. PMC2708980, F8

Proposed signaling pathway. Proposed signaling pathway that links protein kinase C (PKC) and RasGRP1/3 to apoptosis in Toledo B-cell non-Hodgkins lymphoma (B-NHL) cells. Single-headed arrows denote positive regulatory influences while double-headed arrows denote reciprocal regulatory effects and physical associations between Bcl-2 family members. Points of action of the Mek inhibitor (U0126) and the pan-PKC inhibitor (Bis) are indicated.

Possible Homo sapiens genes, matched automatically to the figure's text: RASGRP1, RASGRP3, BAX, BCL2
